Transport of Ribonucleoproteins into the Host Nucleus
Signed pathway graph from Reactome. Organism: Homo sapiens.
Genes (2): KPNA1, KPNB1

- Nuclear Pore Complex (NPC) activates or gives rise to (+) RNP:Karyopherin alpha:Karyopherin beta complex
- KPNA1 is released or formed from RNP:Karyopherin alpha:Karyopherin beta complex
- KPNB1 is released or formed from RNP:Karyopherin alpha:Karyopherin beta complex
- RNP:Karyopherin alpha:Karyopherin beta complex is a complex of KPNB1, RNP Complex:Karyopherin alpha
- Ribonucleoprotein (RNP) Complex is a complex of RNP:Karyopherin alpha:Karyopherin beta complex
- RNP Complex:Karyopherin alpha is a complex of Ribonucleoprotein (RNP) Complex, KPNA1